RHEA:61072: (-)-(R)-19-hydroxytabersonine + acetyl-CoA = (-)-(R)-19-O-acetyltabersonine + CoA

Left side:
- (-)-(R)-19-hydroxytabersonine [(−)-(R)-19-hydroxytabersonine(1+)]: CHEBI:144372; formula C21H25N2O3, charge 1; SMILES COC(=O)C1=C2Nc3ccccc3[C@@]23CC[NH+]2CC=C[C@@]([C@@H](C)O)(C1)[C@H]23
- acetyl-CoA [acetyl-CoA(4−)]: CHEBI:57288; formula C23H34N7O17P3S, charge -4; SMILES CC(=O)SCCNC(=O)CCNC(=O)[C@H](O)C(C)(C)COP(=O)([O-])OP(=O)([O-])OC[C@H]1O[C@@H](n2cnc3c(N)ncnc32)[C@H](O)[C@@H]1OP(=O)([O-])[O-]
Right side:
- (-)-(R)-19-O-acetyltabersonine [(−)-(R)-19-O-acetyltabersonine(1+)]: CHEBI:144377; formula C23H27N2O4, charge 1; SMILES COC(=O)C1=C2Nc3ccccc3[C@@]23CC[NH+]2CC=C[C@@]([C@@H](C)OC(C)=O)(C1)[C@H]23
- CoA [coenzyme A(4−)]: CHEBI:57287; formula C21H32N7O16P3S, charge -4; SMILES CC(C)(COP(=O)([O-])OP(=O)([O-])OC[C@H]1O[C@@H](n2cnc3c(N)ncnc32)[C@H](O)[C@@H]1OP(=O)([O-])[O-])[C@@H](O)C(=O)NCCC(=O)NCCS
Reaction SMILES (left to right): [H][C@]12[NH+]3CC=C[C@@]1([C@@H](C)O)C/C(C(=O)OC)=C1/NC4=C(C=CC=C4)[C@@]12CC3.CC(=O)SCCNC(=O)CCNC(=O)[C@H](O)C(C)(C)COP(=O)([O-])OP(=O)([O-])OC[C@H]1O[C@@H](N2C=NC3=C2N=CN=C3N)[C@H](O)[C@@H]1OP(=O)([O-])[O-]>>[H][C@]12[NH+]3CC=C[C@@]1([C@@H](C)OC(C)=O)C/C(C(=O)OC)=C1/NC4=C(C=CC=C4)[C@@]12CC3.CC(C)(COP(=O)([O-])OP(=O)([O-])OC[C@H]1O[C@@H](N2C=NC3=C2N=CN=C3N)[C@H](O)[C@@H]1OP(=O)([O-])[O-])[C@@H](O)C(=O)NCCC(=O)NCCS
Status: approved, chemically balanced.

Enzymes curated in Swiss-Prot (1 proteins, 1 organisms):
- Catharanthus roseus (Madagascar periwinkle) (Vinca rosea): TAT, Tabersonine-19-hydroxy-O-acetyltransferase (A0A2K8FQU5; experimental; PMID:29438577, PMID:31009114)

Literature: PMID:29438577, PMID:31009114
